GlcNAc-beta-1,3-Gal beta-1,6-N-acetylglucosaminyltransferase (distally acting)
Rhea reaction RHEA:69480

Enzyme classification: EC 2.4.1.386, GlcNAc-beta-1,3-Gal beta-1,6-N-acetylglucosaminyltransferase (distally acting)
Equation: an N-acetyl-beta-D-glucosaminyl-(1->3)-beta-D-galactosyl-(1->4)-N-acetyl-beta-D-glucosaminyl derivative + UDP-N-acetyl-alpha-D-glucosamine = beta-D-GlcNAc-(1->3)-[beta-D-GlcNAc-(1->6)]-beta-D-Gal-(1->4)-beta-D-GlcNAc-R + UDP + H(+)
Participants:
- an N-acetyl-beta-D-glucosaminyl-(1->3)-beta-D-galactosyl-(1->4)-N-acetyl-beta-D-glucosaminyl derivative [N-acetyl-β-D-glucosaminyl-(1→3)-β-D-galactosyl-(1→4)-N-acetyl-β-D-glucosaminide]: CHEBI:134090; formula C22H37N2O16R, charge 0; SMILES *O[C@@H]1O[C@H](CO)[C@@H](O[C@@H]2O[C@H](CO)[C@H](O)[C@H](O[C@@H]3O[C@H](CO)[C@@H](O)[C@H](O)[C@H]3NC(C)=O)[C@H]2O)[C@H](O)[C@H]1NC(C)=O
- UDP-N-acetyl-alpha-D-glucosamine [UDP-N-acetyl-α-D-glucosamine(2−)]: CHEBI:57705; formula C17H25N3O17P2, charge -2; SMILES CC(=O)N[C@H]1[C@@H](OP(=O)([O-])OP(=O)([O-])OC[C@H]2O[C@@H](n3ccc(=O)[nH]c3=O)[C@H](O)[C@@H]2O)O[C@H](CO)[C@@H](O)[C@@H]1O
- beta-D-GlcNAc-(1->3)-[beta-D-GlcNAc-(1->6)]-beta-D-Gal-(1->4)-beta-D-GlcNAc-R [N-acetyl-β-D-glucosaminyl-(1→3)-[N-acetyl-β-D-glucosaminyl-(1→6)]-β-D-galactosyl-(1→4)-N-acetyl-β-D-glucosaminide]: CHEBI:184298; formula C30H50N3O21R, charge 0; SMILES *O[C@@H]1O[C@H](CO)[C@@H](O[C@@H]2O[C@H](CO[C@@H]3O[C@H](CO)[C@@H](O)[C@H](O)[C@H]3NC(C)=O)[C@H](O)[C@H](O[C@@H]3O[C@H](CO)[C@@H](O)[C@H](O)[C@H]3NC(C)=O)[C@H]2O)[C@H](O)[C@H]1NC(C)=O
- UDP [UDP(3−)]: CHEBI:58223; formula C9H11N2O12P2, charge -3; SMILES O=c1ccn([C@@H]2O[C@H](COP(=O)([O-])OP(=O)([O-])[O-])[C@@H](O)[C@H]2O)c(=O)[nH]1
- H(+) [hydron]: CHEBI:15378; formula H, charge 1; SMILES [H+]
Reaction SMILES (left to right): *O[C@@H]1O[C@H](CO)[C@@H](O[C@@H]2O[C@H](CO)[C@H](O)[C@H](O[C@@H]3O[C@H](CO)[C@@H](O)[C@H](O)[C@H]3NC(C)=O)[C@H]2O)[C@H](O)[C@H]1NC(C)=O.CC(=O)N[C@H]1[C@@H](OP(=O)([O-])OP(=O)([O-])OC[C@H]2O[C@@H](N3C=CC(=O)NC3=O)[C@H](O)[C@@H]2O)O[C@H](CO)[C@@H](O)[C@@H]1O>>*O[C@@H]1O[C@H](CO)[C@@H](O[C@@H]2O[C@H](CO[C@@H]3O[C@H](CO)[C@@H](O)[C@H](O)[C@H]3NC(C)=O)[C@H](O)[C@H](O[C@@H]3O[C@H](CO)[C@@H](O)[C@H](O)[C@H]3NC(C)=O)[C@H]2O)[C@H](O)[C@H]1NC(C)=O.O=C1C=CN([C@@H]2O[C@H](COP(=O)([O-])OP(=O)([O-])[O-])[C@@H](O)[C@H]2O)C(=O)N1.[H+]
Status: approved, chemically balanced.
Cross-references: MetaCyc RXN-22624

Literature: PMID:6490658, PMID:9915862
